A drug

Properties
  Component: (Pitavastatin calcium hydrate | Pitavastatin calcium), Ezetimibe

Efficacy
  Antihyperlipidemic

Class
  Hypolipidemic agent
  DG01946  Hypolipidemic agent

The drug described above: Pitavastatin calcium and ezetimibe
KEGG drug D12438
Also called: Livazebe (TN)

Classification
  Anatomical Therapeutic Chemical (ATC) classification > C CARDIOVASCULAR SYSTEM > C10 LIPID MODIFYING AGENTS > C10B LIPID MODIFYING AGENTS, COMBINATIONS > C10BA Combinations of various lipid modifying agents > C10BA13 Pitavastatin and ezetimibe
  Therapeutic category of drugs in Japan > 2  Agents affecting individual organs > 21  Cardiovascular agents > 218  Hyperlipidemia agents > 2189  Others
  Drug groups > Hypolipidemic agent > DG01946  Hypolipidemic agent
  Drug classes > Cardiovascular agent > DG01946  Hypolipidemic agent
  New drug approvals in Japan [br08318.html] > Drugs with new active ingredients

Comment
  Therapeutic category: 2189
  ATC code: C10BA13
  Product: D12438<JP>

Cross-references
  PubChem: 497620851
